Organism: Homo sapiens

Regulation collected from pathway and interaction resources:
BIRC6+RPS27A complex activates [this gene product] [SIGNOR; PMID 34199813]
BIRC6+UBA52 complex activates [this gene product] [SIGNOR; PMID 34199813]
BIRC6+UBB complex activates [this gene product] [SIGNOR; PMID 34199813]
BIRC6+UBC complex activates [this gene product] [SIGNOR; PMID 34199813]
RPS27A+UBE2A complex activates [this gene product] [SIGNOR; PMID 34199813]
RPS27A+UBE2B complex activates [this gene product] [SIGNOR; PMID 34199813]
RPS27A+UBE2C complex activates [this gene product] [SIGNOR; PMID 34199813]
RPS27A+UBE2D1 complex activates [this gene product] [SIGNOR; PMID 34199813]
RPS27A+UBE2D2 complex activates [this gene product] [SIGNOR; PMID 34199813]
RPS27A+UBE2D3 complex activates [this gene product] [SIGNOR; PMID 34199813]
RPS27A+UBE2D4 complex activates [this gene product] [SIGNOR; PMID 34199813]
RPS27A+UBE2E1 complex activates [this gene product] [SIGNOR; PMID 34199813]
RPS27A+UBE2E2 complex activates [this gene product] [SIGNOR; PMID 34199813]
RPS27A+UBE2E3 complex activates [this gene product] [SIGNOR; PMID 34199813]
RPS27A+UBE2G1 complex activates [this gene product] [SIGNOR; PMID 34199813]
RPS27A+UBE2G2 complex activates [this gene product] [SIGNOR; PMID 34199813]
RPS27A+UBE2H complex activates [this gene product] [SIGNOR; PMID 34199813]
RPS27A+UBE2I complex activates [this gene product] [SIGNOR; PMID 34199813]
RPS27A+UBE2J1 complex activates [this gene product] [SIGNOR; PMID 34199813]
RPS27A+UBE2J2 complex activates [this gene product] [SIGNOR; PMID 34199813]
RPS27A+UBE2K complex activates [this gene product] [SIGNOR; PMID 34199813]
RPS27A+UBE2L3 complex activates [this gene product] [SIGNOR; PMID 34199813]
RPS27A+UBE2L5 complex activates [this gene product] [SIGNOR; PMID 34199813]
RPS27A+UBE2L6 complex activates [this gene product] [SIGNOR; PMID 34199813]
RPS27A+UBE2M complex activates [this gene product] [SIGNOR; PMID 34199813]
RPS27A+UBE2N complex activates [this gene product] [SIGNOR; PMID 34199813]
RPS27A+UBE2NL complex activates [this gene product] [SIGNOR; PMID 34199813]
RPS27A+UBE2Q1 complex activates [this gene product] [SIGNOR; PMID 34199813]
RPS27A+UBE2Q2 complex activates [this gene product] [SIGNOR; PMID 34199813]
RPS27A+UBE2R2 complex activates [this gene product] [SIGNOR; PMID 34199813]
RPS27A+UBE2S complex activates [this gene product] [SIGNOR; PMID 34199813]
RPS27A+UBE2T complex activates [this gene product] [SIGNOR; PMID 34199813]
RPS27A+UBE2U complex activates [this gene product] [SIGNOR; PMID 34199813]
RPS27A+UBE2V1 complex activates [this gene product] [SIGNOR; PMID 34199813]
RPS27A+UBE2V2 complex activates [this gene product] [SIGNOR; PMID 34199813]
RPS27A+UBE2W complex activates [this gene product] [SIGNOR; PMID 34199813]
RPS27A+UBE2Z complex activates [this gene product] [SIGNOR; PMID 34199813]
UBA52+UBE2A complex activates [this gene product] [SIGNOR; PMID 34199813]
UBA52+UBE2B complex activates [this gene product] [SIGNOR; PMID 34199813]
UBA52+UBE2C complex activates [this gene product] [SIGNOR; PMID 34199813]
UBA52+UBE2D1 complex activates [this gene product] [SIGNOR; PMID 34199813]
UBA52+UBE2D2 complex activates [this gene product] [SIGNOR; PMID 34199813]
UBA52+UBE2D3 complex activates [this gene product] [SIGNOR; PMID 34199813]
UBA52+UBE2D4 complex activates [this gene product] [SIGNOR; PMID 34199813]
UBA52+UBE2E1 complex activates [this gene product] [SIGNOR; PMID 34199813]
UBA52+UBE2E2 complex activates [this gene product] [SIGNOR; PMID 34199813]
UBA52+UBE2E3 complex activates [this gene product] [SIGNOR; PMID 34199813]
UBA52+UBE2G1 complex activates [this gene product] [SIGNOR; PMID 34199813]
UBA52+UBE2G2 complex activates [this gene product] [SIGNOR; PMID 34199813]
UBA52+UBE2H complex activates [this gene product] [SIGNOR; PMID 34199813]
UBA52+UBE2I complex activates [this gene product] [SIGNOR; PMID 34199813]
UBA52+UBE2J1 complex activates [this gene product] [SIGNOR; PMID 34199813]
UBA52+UBE2J2 complex activates [this gene product] [SIGNOR; PMID 34199813]
UBA52+UBE2K complex activates [this gene product] [SIGNOR; PMID 34199813]
UBA52+UBE2L3 complex activates [this gene product] [SIGNOR; PMID 34199813]
UBA52+UBE2L5 complex activates [this gene product] [SIGNOR; PMID 34199813]
UBA52+UBE2L6 complex activates [this gene product] [SIGNOR; PMID 34199813]
UBA52+UBE2M complex activates [this gene product] [SIGNOR; PMID 34199813]
UBA52+UBE2N complex activates [this gene product] [SIGNOR; PMID 34199813]
UBA52+UBE2NL complex activates [this gene product] [SIGNOR; PMID 34199813]
UBA52+UBE2Q1 complex activates [this gene product] [SIGNOR; PMID 34199813]
UBA52+UBE2Q2 complex activates [this gene product] [SIGNOR; PMID 34199813]
UBA52+UBE2R2 complex activates [this gene product] [SIGNOR; PMID 34199813]
UBA52+UBE2S complex activates [this gene product] [SIGNOR; PMID 34199813]
UBA52+UBE2T complex activates [this gene product] [SIGNOR; PMID 34199813]
UBA52+UBE2U complex activates [this gene product] [SIGNOR; PMID 34199813]
UBA52+UBE2V1 complex activates [this gene product] [SIGNOR; PMID 34199813]
UBA52+UBE2V2 complex activates [this gene product] [SIGNOR; PMID 34199813]
UBA52+UBE2W complex activates [this gene product] [SIGNOR; PMID 34199813]
UBA52+UBE2Z complex activates [this gene product] [SIGNOR; PMID 34199813]
UBB+UBE2A complex activates [this gene product] [SIGNOR; PMID 34199813]
UBB+UBE2B complex activates [this gene product] [SIGNOR; PMID 34199813]
UBB+UBE2C complex activates [this gene product] [SIGNOR; PMID 34199813]
UBB+UBE2D1 complex activates [this gene product] [SIGNOR; PMID 34199813]
UBB+UBE2D2 complex activates [this gene product] [SIGNOR; PMID 34199813]
UBB+UBE2D3 complex activates [this gene product] [SIGNOR; PMID 34199813]
UBB+UBE2D4 complex activates [this gene product] [SIGNOR; PMID 34199813]
UBB+UBE2E1 complex activates [this gene product] [SIGNOR; PMID 34199813]
UBB+UBE2E2 complex activates [this gene product] [SIGNOR; PMID 34199813]
UBB+UBE2E3 complex activates [this gene product] [SIGNOR; PMID 34199813]
UBB+UBE2G1 complex activates [this gene product] [SIGNOR; PMID 34199813]
UBB+UBE2G2 complex activates [this gene product] [SIGNOR; PMID 34199813]
UBB+UBE2H complex activates [this gene product] [SIGNOR; PMID 34199813]
UBB+UBE2I complex activates [this gene product] [SIGNOR; PMID 34199813]
UBB+UBE2J1 complex activates [this gene product] [SIGNOR; PMID 34199813]
UBB+UBE2J2 complex activates [this gene product] [SIGNOR; PMID 34199813]
UBB+UBE2K complex activates [this gene product] [SIGNOR; PMID 34199813]
UBB+UBE2L3 complex activates [this gene product] [SIGNOR; PMID 34199813]
UBB+UBE2L5 complex activates [this gene product] [SIGNOR; PMID 34199813]
UBB+UBE2L6 complex activates [this gene product] [SIGNOR; PMID 34199813]
UBB+UBE2M complex activates [this gene product] [SIGNOR; PMID 34199813]
UBB+UBE2N complex activates [this gene product] [SIGNOR; PMID 34199813]
UBB+UBE2NL complex activates [this gene product] [SIGNOR; PMID 34199813]
UBB+UBE2Q1 complex activates [this gene product] [SIGNOR; PMID 34199813]
UBB+UBE2Q2 complex activates [this gene product] [SIGNOR; PMID 34199813]
UBB+UBE2R2 complex activates [this gene product] [SIGNOR; PMID 34199813]
UBB+UBE2S complex activates [this gene product] [SIGNOR; PMID 34199813]
UBB+UBE2T complex activates [this gene product] [SIGNOR; PMID 34199813]
UBB+UBE2U complex activates [this gene product] [SIGNOR; PMID 34199813]
UBB+UBE2V1 complex activates [this gene product] [SIGNOR; PMID 34199813]
UBB+UBE2V2 complex activates [this gene product] [SIGNOR; PMID 34199813]
UBB+UBE2W complex activates [this gene product] [SIGNOR; PMID 34199813]
UBB+UBE2Z complex activates [this gene product] [SIGNOR; PMID 34199813]
UBC+UBE2A complex activates [this gene product] [SIGNOR; PMID 34199813]
UBC+UBE2B complex activates [this gene product] [SIGNOR; PMID 34199813]
UBC+UBE2C complex activates [this gene product] [SIGNOR; PMID 34199813]
UBC+UBE2D1 complex activates [this gene product] [SIGNOR; PMID 34199813]
UBC+UBE2D2 complex activates [this gene product] [SIGNOR; PMID 34199813]
UBC+UBE2D3 complex activates [this gene product] [SIGNOR; PMID 34199813]
UBC+UBE2D4 complex activates [this gene product] [SIGNOR; PMID 34199813]
UBC+UBE2E1 complex activates [this gene product] [SIGNOR; PMID 34199813]
UBC+UBE2E2 complex activates [this gene product] [SIGNOR; PMID 34199813]
UBC+UBE2E3 complex activates [this gene product] [SIGNOR; PMID 34199813]
UBC+UBE2G1 complex activates [this gene product] [SIGNOR; PMID 34199813]
UBC+UBE2G2 complex activates [this gene product] [SIGNOR; PMID 34199813]
UBC+UBE2H complex activates [this gene product] [SIGNOR; PMID 34199813]
UBC+UBE2I complex activates [this gene product] [SIGNOR; PMID 34199813]
UBC+UBE2J1 complex activates [this gene product] [SIGNOR; PMID 34199813]
UBC+UBE2J2 complex activates [this gene product] [SIGNOR; PMID 34199813]
UBC+UBE2K complex activates [this gene product] [SIGNOR; PMID 34199813]
UBC+UBE2L3 complex activates [this gene product] [SIGNOR; PMID 34199813]
UBC+UBE2L5 complex activates [this gene product] [SIGNOR; PMID 34199813]
UBC+UBE2L6 complex activates [this gene product] [SIGNOR; PMID 34199813]
UBC+UBE2M complex activates [this gene product] [SIGNOR; PMID 34199813]
UBC+UBE2N complex activates [this gene product] [SIGNOR; PMID 34199813]
UBC+UBE2NL complex activates [this gene product] [SIGNOR; PMID 34199813]
UBC+UBE2Q1 complex activates [this gene product] [SIGNOR; PMID 34199813]
UBC+UBE2Q2 complex activates [this gene product] [SIGNOR; PMID 34199813]
UBC+UBE2R2 complex activates [this gene product] [SIGNOR; PMID 34199813]
UBC+UBE2S complex activates [this gene product] [SIGNOR; PMID 34199813]
UBC+UBE2T complex activates [this gene product] [SIGNOR; PMID 34199813]
UBC+UBE2U complex activates [this gene product] [SIGNOR; PMID 34199813]
UBC+UBE2V1 complex activates [this gene product] [SIGNOR; PMID 34199813]
UBC+UBE2V2 complex activates [this gene product] [SIGNOR; PMID 34199813]
UBC+UBE2W complex activates [this gene product] [SIGNOR; PMID 34199813]
UBC+UBE2Z complex activates [this gene product] [SIGNOR; PMID 34199813]
E2F4 (Transcription factor E2F4) regulates transcription of [this gene product] [HTRIdb; PMID 17531812]

Intercellular roles and location: intracellular, transmembrane

Target: RNF186
Identifier: Q9NXI6
Protein name: E3 ubiquitin-protein ligase RNF186